ytiP
Bacillus subtilis 168, DBTBS 4.1

Genes
Genes Synonyms Direction Genome position Function COG ID
ytiP pbuO + 3067957..3069255

 

Operon evidence: upstream and downstream genes are on the opposite strand
Reference: Lapidus A, et al. (1997), Genbank AF008220

Promoters

Binding factor Regulation Location Absolute position Binding seq.(cis-element) Experimental evidence
PurR Negative ND 3068849..3068902 CAAATAAAACGAATAATATTAATGGTGTTTTGTTAAAACGTTCGTAATTGGAGG Saxild HH, et al. (2001): HM DB RG

Terminator

Terminator sequence Absolute position Position from stop codon Free energy [kcal/mol] Downstream of
AAAAACCCAAACGTCGCCGTTTGGGTTTTTTATGTAAACA
     >>>>>>>>    <<<<<<<<
3070222..3070241
967..986
-12.4
ytiP
